oleate β-oxidation (isomerase-dependent, yeast)

4 reactions in ModelSEED biochemistry, ordered through shared intermediates.

1. unnamed reaction (rxn43277): 2 H2O + 2 NAD + 2 O2 + 2 CoA + cis-octadec-9-enoyl-coa => 2 NADH + 2 Acetyl-CoA + 2 H2O2 + 2 H+ + (5Z)-tetradec-5-enoyl-CoA
2. unnamed reaction (rxn43375): O2 + (5Z)-tetradec-5-enoyl-CoA => H2O2 + 2-trans,5-cis-tetradecadienoyl-CoA
3. unnamed reaction (rxn41018): H2O + O2 + CoA + 2-trans,5-cis-tetradecadienoyl-CoA => Acetyl-CoA + H2O2 + (3Z)-Dodecenoyl-CoA
4. 3-cis-Dodecenoyl-CoA delta3-cis-delta2-trans-isomerase (rxn02869): (3Z)-Dodecenoyl-CoA <=> (2E)-Dodecenoyl-CoA. EC 5.3.3.8; dG'0 0.0 +/- 0.0 kcal/mol (eQuilibrator)

Classes: Fatty Acid Degradation; Fatty Acid and Lipid Degradation; Degradation/Utilization/Assimilation